microRNA: mmu-miR-1199-5p
Species: Mus musculus
Database: miRTarBase
Content: experimentally tested microRNA to target interactions; genes are those of the organism named

Weak evidence from HITS-CLIP, PMID 21258322 (183):
2810021J22Rik, 4930519G04Rik, 6030458C11Rik, Acer1, Aco1, Agl, Ajuba, Akap8, Aqp7, Azi2, B4galnt2, Bach2, Birc5, Bloc1s3, Bpnt1, C2cd2l, C5ar2, Ca8, Cbln3, Ccdc85b, Cd93, Cdnf, Cdr2l, Cds2, Cep97,
Cercam, Commd7, Commd8, Cracr2b, Cwc25, Cyb5d2, Dennd6a, Dhx37, Dnajc18, Dnase2a, Dqx1, Dync1li1, Dynll1, Dzip1l, Efr3b, Elovl7, Epb42, Ercc6, Exoc8, Fadd, Fam227a, Fbxo30, Fitm2, Fnip2, Gal3st3,
Gdf3, Ggcx, Git2, Gje1, Gls, Glt8d1, Gng2, Gngt1, Gnl3l, Gpr157, Gpr68, Helb, Hnrnpab, Hnrnpc, Idua, Ift56, Il1rl1, Irgm2, Isg20l2, Kbtbd2, Kcnk6, Kif15, Kif24, Knop1, Ldlrad2,
Lix1, Lpp, Lrrc39, Lrrc58, Luc7l2, Man2a2, Map3k20, Mbd4, Mcc, Mcm5, Mdc1, Med18, Mga, Mmachc, Mmp25, Mrgprb1, Mrpl35, Mrpl45, Mzt1, Noc3l, Nploc4, Nrcam, Onecut3, Ooep, Osbpl8,
Ostf1, P2rx7, Paxip1, Pctp, Pde4c, Pdxk, Pigv, Plin3, Pnpla3, Polr1b, Polr3gl, Pphln1, Ppih, Ppm1k, Ptk6, Rab11b, Rac2, Ranbp3l, Rbak, Rbm34, Rfxank, Rmi2, Rnd1, Rpl31, Rps6kb1,
Rrp1b, Sco1, Sdr9c7, Senp5, Sfxn3, Sgk3, Sgms2, Siral2, Slc15a1, Slc25a27, Slc25a42, Slc25a51, Slc28a3, Slc35e2, Smad9, Smco1, Smpd4, Smtnl2, Spib, Ston2, Strbp, Supt7l, Syt12, Syt15, Tars2,
Tbl1xr1, Tbx20, Thap2, Tigd3, Tle2, Tln2, Tmem263, Tmx4, Tnfaip6, Tnfsf10, Trim36, Trmt10a, Trub1, Tspan31, Tspyl1, Ttc23, Ttyh1, Tubb5, Ubac1, Xkr8, Zdhhc3, Zfp113, Zfp26, Zfp385c, Zfp444,
Zfp446, Zfp459, Zfp558, Zfp791, Zfp830, Zfp882, Zfp952, Zmat3

Weak evidence from HITS-CLIP, PMID 23142080 (71):
- 5730507C01Rik (RIKEN cDNA 5730507C01 gene)
- A4galt (alpha 1,4-galactosyltransferase)
- A830018L16Rik (RIKEN cDNA A830018L16 gene)
- Adprm (ADP-ribose/CDP-alcohol diphosphatase, manganese dependent)
- Arhgap1 (Rho GTPase activating protein 1)
- Ark2c (arkadia (RNF111) C-terminal like ring finger ubiquitin ligase 2C)
- Arl6ip6 (ADP-ribosylation factor-like 6 interacting protein 6)
- Atp10b (ATPase, class V, type 10B)
- Baz2a (bromodomain adjacent to zinc finger domain, 2A)
- Btbd9 (BTB domain containing 9)
- Cdhr4 (cadherin-related family member 4)
- Cpm (carboxypeptidase M)
- Cpne1 (copine I)
- Creb1 (cAMP responsive element binding protein 1)
- Csnk1g1 (casein kinase 1, gamma 1)
- Cyld (CYLD lysine 63 deubiquitinase)
- Cysltr1 (cysteinyl leukotriene receptor 1)
- Dbpht2 (DNA binding protein with his-thr domain)
- Dcaf10 (DDB1 and CUL4 associated factor 10)
- Dnaaf11 (dynein axonemal assembly factor 11)
- Eeig2 (EEIG family member 2)
- Fbxo45 (F-box protein 45)
- Gid4 (GID complex subunit 4, VID24 homolog)
- Gkn2 (gastrokine 2)
- Gprasp3 (G protein-coupled receptor associated sorting protein family member 3)
- Gprc5b (G protein-coupled receptor, family C, group 5, member B)
- Havcr2 (hepatitis A virus cellular receptor 2)
- Hinfp (histone H4 transcription factor)
- Hnf1a (HNF1 homeobox A)
- Ipo9 (importin 9)
- Irf6 (interferon regulatory factor 6)
- Kcnd3 (potassium voltage-gated channel, Shal-related family, member 3)
- Kcnj10 (potassium inwardly-rectifying channel, subfamily J, member 10)
- Kif21b (kinesin family member 21B)
- Lingo3 (leucine rich repeat and Ig domain containing 3)
- Mbnl1 (muscleblind like splicing regulator 1)
- Mdga2 (MAM domain containing glycosylphosphatidylinositol anchor 2)
- Med22 (mediator complex subunit 22)
- Met (met proto-oncogene, receptor tyrosine kinase)
- Mettl2 (methyltransferase 2, methylcytidine)
- Ncf2 (neutrophil cytosolic factor 2)
- Nfia (nuclear factor I/A)
- Oas3 (2'-5' oligoadenylate synthetase 3)
- Pkdrej (polycystin (PKD) family receptor for egg jelly)
- Ppcdc (phosphopantothenoylcysteine decarboxylase)
- Ppp1cb (protein phosphatase 1 catalytic subunit beta)
- Ppp2r1b (protein phosphatase 2, regulatory subunit A, beta)
- Pus7 (pseudouridylate synthase 7)
- Rcc1l (reculator of chromosome condensation 1 like)
- Rgmb (repulsive guidance molecule family member B)
- Rundc1 (RUN domain containing 1)
- Rwdd2b (RWD domain containing 2B)
- Scn2b (sodium channel, voltage-gated, type II, beta)
- Sema6d (sema domain, transmembrane domain (TM), and cytoplasmic domain, (semaphorin) 6D)
- Slc17a7 (solute carrier family 17 (sodium-dependent inorganic phosphate cotransporter), member 7)
- Slc9b2 (solute carrier family 9, subfamily B (NHA2, cation proton antiporter 2), member 2)
- Spn (sialophorin)
- Syt13 (synaptotagmin XIII)
- Tbc1d24 (TBC1 domain family, member 24)
- Tbc1d5 (TBC1 domain family, member 5)
- Tbc1d8b (TBC1 domain family, member 8B)
- Tgfbr3 (transforming growth factor, beta receptor III)
- Tns1 (tensin 1)
- Tstd2 (thiosulfate sulfurtransferase (rhodanese)-like domain containing 2)
- Ubr1 (ubiquitin protein ligase E3 component n-recognin 1)
- Ubxn2b (UBX domain protein 2B)
- Ufd1 (ubiquitin recognition factor in ER-associated degradation 1)
- Vezt (vezatin, adherens junctions transmembrane protein)
- Vps26a (VPS26 retromer complex component A)
- Zfp780b (zinc finger protein 780B)
- Zfp790 (zinc finger protein 790)

Weak evidence from HITS-CLIP, PMID 23597149 (2):
Nf2 Ptprn2

Weak evidence from HITS-CLIP, PMID 25083871 (25):
- Cimip3 (ciliary microtubule inner protein 3)
- Slc3a2 (solute carrier family 3 (activators of dibasic and neutral amino acid transport), member 2)
- Slc8b1 (solute carrier family 8 (sodium/lithium/calcium exchanger), member B1)
- Cdc37 (cell division cycle 37)
- Nmrk2 (nicotinamide riboside kinase 2)
- Mllt3 (myeloid/lymphoid or mixed-lineage leukemia; translocated to, 3)
- Rchy1 (ring finger and CHY zinc finger domain containing 1)
- Xpo1 (exportin 1)
- Zfp169 (zinc finger protein 169)
- Nxnl1 (nucleoredoxin-like 1)
- Galntl6 (UDP-N-acetyl-alpha-D-galactosamine:polypeptide N-acetylgalactosaminyltransferase-like 6)
- Rnf4 (ring finger protein 4)
- Rps3 (ribosomal protein S3)
- Tnfrsf10b (tumor necrosis factor receptor superfamily, member 10b)
- Or5m3b (olfactory receptor family 5 subfamily M member 3B)
- Smug1 (single-strand selective monofunctional uracil DNA glycosylase)
- Pfas (phosphoribosylformylglycinamidine synthase (FGAR amidotransferase))
- Plekhh1 (pleckstrin homology, MyTH4 and FERM domain containing H1)
- Zfp422 (zinc finger protein 422)
- Xpo7 (exportin 7)
- Tox4 (TOX high mobility group box family member 4)
- Gaa (glucosidase, alpha, acid)
- Ca9 (carbonic anhydrase 9)
- Il6st (interleukin 6 signal transducer)
- Sema3e (sema domain, immunoglobulin domain (Ig), short basic domain, secreted, (semaphorin) 3E)
